# UGCG inhibitor for deficient GBA
KEGG network element N10018, Homo sapiens
Type: Drug target

[Definition]
[GlcCer//GBA*] (Miglustat,Eliglustat) -| UGCG

[Steps]
Step 1: [GlcCer//GBA*] (Miglustat,Eliglustat) ([N00679] (Miglustat (JAN/USAN/INN), Eliglustat tartrate (JAN/USAN))) inhibits UGCG.

[Variants]
- 2629v1  GBA deficiency

[Perturbants]
- D05032  Miglustat
- D09894  Eliglustat tartrate

[Genes]
- GBA; glucosylceramidase beta (GeneID 2629)
- UGCG; UDP-glucose ceramide glucosyltransferase (GeneID 7357)

[Network maps]
- Sphingolipid degradation (nt06014)
